MNXR150157: myristoyl-ACP hydrolase activity

Reaction: H(+) (MNXM1) + tetradecanoate (MNXM314) + a soluble [acyl-carrier protein] (MNXM740695) = O-(S-tetradecanoylpantetheine-4'-phosphoryl)-L-serine residue (MNXM728549) + H2O (WATER)
Mass and charge balanced.
Compounds:
- H(+) (MNXM1; mnx:PROTON), H, charge 1, SMILES [H+]
- tetradecanoate (MNXM314; chebi:30807), C14H27O2, charge -1, SMILES CCCCCCCCCCCCCC(=O)[O-]
- a soluble [acyl-carrier protein] (MNXM740695; metacycM:ACP), C14H25N3O8PS*2, charge -1, SMILES [*]N[C@@H](COP(=O)([O-])OCC(C)(C)[C@@H](O)C(=O)NCCC(=O)NCCS)C([*])=O
- O-(S-tetradecanoylpantetheine-4'-phosphoryl)-L-serine residue (MNXM728549; chebi:78477), C28H51N3O9PS*2, charge -1, SMILES [*]N[C@@H](COP(=O)([O-])OCC(C)(C)[C@@H](O)C(=O)NCCC(=O)NCCSC(=O)CCCCCCCCCCCCC)C([*])=O
- H2O (WATER; mnx:WATER), H2O, charge 0, SMILES [H]O[H]
EC numbers: 3.1.2.14 (oleoyl-[acyl-carrier-protein] hydrolase)

The same reaction in each source database:
- MetaCyc RXN-10727 (myristoyl-ACP hydrolase activity; myristoyl-[acyl-carrier protein] hydrolase activity; tetradecanoyl-ACP hydrolase activity; tetradecanoyl-[acyl-carrier-protein] hydrolase activity): a myristoyl-[acp] + H2O => a soluble [acyl-carrier protein] + tetradecanoate + H+
